Boule (UniProt A7UEB3, BMDBP01669)

Organism: Bos taurus
Type: enzyme
General function: Involved in nucleic acid binding

Associated metabolites
trans-Aconitic acid